EC 2.4.1.170: isoflavone 7-O-glucosyltransferase (BRENDA) (part 2 of 2)
Reaction: UDP-glucose + an isoflavone = UDP + an isoflavone 7-O-beta-D-glucoside

Subunits:
- x * 48700, about, DNA sequence calculation; Glycyrrhiza echinata [Nagashima 2004]
- x * 54000, SDS-PAGE; Silene latifolia [Vellekoop 1993]
- monomer; Glycine max [Noguchi 2007]

Molecular weight:
- 42000 Da (sucrose density gradient ultracentrifugation); Cicer arietinum [Koester 1981]
- 45000 Da (SDS-PAGE); Glycine max [Noguchi 2007]
- 46000 Da (gel filtration chromatography); Glycine max [Noguchi 2007]
- 48700 Da (x * 48700, about, DNA sequence calculation); Glycyrrhiza echinata [Nagashima 2004]
- 50000 Da (gel filtration); Cicer arietinum [Koester 1981]
- 54000 Da (x * 54000, SDS-PAGE); Silene latifolia [Vellekoop 1993]

pH optimum:
- 7.6 (conversion rate about 13%); Fragaria x ananassa [Halbwirth 2006]
- 8 (assay at); Glycyrrhiza echinata, Pueraria montana var. lobata [Nagashima 2004, Li 2014]
- 8.5 (assay at); Glycine max [Funaki 2015]
- 8.5 (optimal pH at 30°C); Glycine max [Noguchi 2007]
- 8.5-9; Cicer arietinum [Koester 1981]

pH range:
- 7-8.8 (conversion rate about 10%); Fragaria x ananassa [Halbwirth 2006]
- 7-9 (active over this pH range); Glycine max [Noguchi 2007]

Temperature optimum:
- 30 °C (assay at); Glycyrrhiza echinata, Glycine max, Pueraria montana var. lobata [Nagashima 2004, Funaki 2015, Li 2014]

pI:
- 5.6 (sequence calculation); Glycyrrhiza echinata [Nagashima 2004]

pH stability:
- 5.5-10 (at 20°C for 8 h); Glycine max [Noguchi 2007]
- 8.5-9 (optimal stability); Cicer arietinum [Koester 1981]

Thermal stability:
- below 30°C at pH 8.5 for 1h; Glycine max [Noguchi 2007]

Stability:
- 2-mercaptoethanol, 40 mM, stabilizes during purification; Cicer arietinum [Koester 1981]
- dithioerythritol, 10 mM, effectively stabilizes during purification; Cicer arietinum [Koester 1981]

Storage:
- -20°C, 20% v/v glycerol, stable for several months; Cicer arietinum [Koester 1981]

Cloning:
- cloning of gene homologues GmIF7GT1-GmIF7GT6, DNA and amino acid sequence determination, expression analysis; Glycine max [Livingstone 2011]
- DNA and amino acid sequence determination and analysis, phylogenetic analysis, expression of His-tagged enzyme in Escherichia coli strain BL21(DE3); Glycyrrhiza echinata [Nagashima 2004]
- expressed in Escherichia coli; Arabidopsis thaliana [Kim 2006]
- expressed in Escherichia coli BL21(DE3); Glycine max [Noguchi 2007]
- gene GmIF7GT, DNA and amino acid sequence determination and analysis, expression analysis; Glycine max [Livingstone 2010]
- gene GmIF7GT, recombinant functional expression in Escherichia coli strain BL21(DE3), coexpression with acyl-CoA carboxylase alpha and beta subunits, biotin ligase, and acetyl-CoA synthetase from Nocardia farcinia for subsequent malonylization of the reaction product of GmIF7GT-encoded isoflavone 7-O-glucosyltransferase. The isoflavonoids are glycosylated at position 7 by 7-O-glycosyltranferase and are further malonylated at position 6' of glucose by malonyl-CoA:isoflavone 7-O-glucoside-6'-O-malonyltransferase both from Glycine max; Glycine max [Koirala 2014]
- gene GmIF7GT1, quantitative real-time reverse transcription-PCR enzyme expression analysis; Glycine max [Sugiyama 2017]
- gene GmUGT1, DNA and amino acid sequence determination and analysis, phylogenetic analysis, genotyping, quantitative real-time RT-PCR enzyme expression analysis; Glycine max [Funaki 2015]
- gene GmUGT3, DNA and amino acid sequence determination and analysis, phylogenetic analysis, genotyping, quantitative real-time RT-PCR enzyme expression analysis; Glycine max [Funaki 2015]
- gene GmUGT4, DNA and amino acid sequence determination and analysis, phylogenetic analysis, genotyping, quantitative real-time RT-PCR enzyme expression analysis; Glycine max [Funaki 2015]
- gene GmUGT7, DNA and amino acid sequence determination and analysis, phylogenetic analysis, genotyping, quantitative real-time RT-PCR enzyme expression analysis; Glycine max [Funaki 2015]
- gene GmUGT9, DNA and amino acid sequence determination and analysis, phylogenetic analysis, genotyping, quantitative real-time RT-PCR enzyme expression analysis; Glycine max [Funaki 2015]
- gene PlUGT1 or UGT88E12, DNA and amino acid sequence determination and analysis, phylogenetic analysis, recombinant expression in Escherichia coli and in Saccharomyces cerevisiae strain WAT11; Pueraria montana var. lobata [Li 2014]
- glutathione S-transferase fusion protein expressed in Escherichia coli; Oryza sativa [Ko 2008]

Purification:
- DEAE-Sepharose Fast Flow column, Q-Sepharose HP column, Phenyl-Sepharose HP column (pH 8.5), hydroxyapatite column, gel filtration (HiLoad 26/60 Superdex 200pg column), resource Q column and chromatofocusing on Mono P (Mono P column), all at 4°C. The activity in the crude extract is extremely unstable to oxidation and the addition of 2-mercaptoethanol is essential for its efficient purification. The addition of CHAPS to purification buffers is also essential for purification after step 6 (hydroxyapatite chromatography), otherwise the activity is irreversibly lost.; Glycine max [Noguchi 2007]
- recombinant enzyme from Escherichia coli; Pueraria montana var. lobata [Li 2014]
- recombinant His-tagged enzyme from Escherichia coli strain BL21(DE3) to near homogeneity by nickel affinity chromatography; Glycyrrhiza echinata [Nagashima 2004]

Application:
- drug development (isoflavonoids and their glycosides may prove useful as anticancer drugs with added advantage of increased solubility, stability and bioavailability. Among the six compounds tested, genistein most effectively inhibits the growth of B16F10 and AGS cells, with IC50 values of 0.0077 mM and 0.0398 mM, respectively. Unlike derivatives of genistein (genistin and biochanin A), the glycosylated and methylated forms of daidzein (daidzin and formononetin) exhibit more effective growth inhibition than aglycon, daidzein); Glycine max [Koirala 2014]

Names used:
- the enzyme belongs to the family of UDP-glycosyltransferases; Glycyrrhiza echinata [Nagashima 2004]
- AtGT-2 (AtGT-2 encodes a flavonoid 7-O-glucosyltransferase); Arabidopsis thaliana [Kim 2006]
- F7GT (flavonoid 7-O-glucosyltranferase); Fragaria x ananassa [Halbwirth 2006]
- GmIF7GT (UDP-glucose:isoflavone 7-O-glucosyltransferase); Glycine max [Noguchi 2007]
- GmIF7GT1; Glycine max [Sugiyama 2017]
- GmUGT1; Glycine max [Funaki 2015]
- GmUGT3; Glycine max [Funaki 2015]
- GmUGT4; Glycine max [Funaki 2015]
- GmUGT7; Glycine max [Funaki 2015]
- GmUGT9; Glycine max [Funaki 2015]
- IF7GT; Glycine max [Livingstone 2011, Sugiyama 2017]
- IFGT; Glycine max [Suita 2009]
- isoflavone-7-O-glucosyltransferase; Glycine max [Livingstone 2010]
- isoflavone-specific 7-O-glucosyltransferase; Glycine max [Sugiyama 2017]
- PlUGT1; Pueraria montana var. lobata [Li 2014]
- UDP-glucose: formononetin 7-O-glucosyltransferase; Glycyrrhiza echinata [Nagashima 2004]
- UDP-glucose:isoflavone 7-O-glucosyltransferase; Glycine max [Suita 2009, Sugiyama 2017]
- UGT4; Glycine max [Sugiyama 2017]
- UGT709A4; Oryza sativa [Ko 2008]
- UGT73F1; Glycyrrhiza echinata [Nagashima 2004]

References:
[Koester 1981] Koester, J.; Barz, W. UDP-glucose:isoflavone 7-O-glucosyltransferase from roots of chick pea (Cicer arietinum L.) (1981), Arch. Biochem. Biophys., 212, 98-104.
[Vellekoop 1993] Vellekoop, P.; Lugones, L.; van Brederode, J. Purification of an UDP-glucose:flavone, 7-O-glucosyltransferase, from Silene latifolia using a specific interaction between the enzyme and phenyl-Sepharose (1993), FEBS Lett., 330, 36-40.
[Nagashima 2004] Nagashima, S.; Inagaki, R.; Kubo, A.; Hirotani, M.; Yoshikawa, T. cDNA cloning and expression of isoflavonoid-specific glucosyltransferase from Glycyrrhiza echinata cell-suspension cultures (2004), Planta, 218, 456-459.
[Kim 2006] Kim, J.H.; Kim, B.G.; Park, Y.; Ko, J.H.; Lim, C.E.; Lim, J.; Lim, Y.; Ahn, J. Characterization of flavonoid 7-O-glucosyltransferase from Arabidopsis thaliana (2006), Biosci. Biotechnol. Biochem., 70, 1471-1477.
[Halbwirth 2006] Halbwirth, H.; Puhl, I.; Haas, U.; Jezik, K.; Treutter, D.; Stich, K. Two-phase flavonoid formation in developing strawberry (Fragaria x ananassa) fruit (2006), J. Agric. Food Chem., 54, 1479-1485.
[Noguchi 2007] Noguchi, A.; Saito, A.; Homma, Y.; Nakao, M.; Sasaki, N.; Nishino, T.; Takahashi, S.; Nakayama, T. A UDP-glucose:isoflavone 7-O-glucosyltransferase from the roots of soybean (Glycine max) seedlings: Purification, gene cloning, phylogenetics, and an implication for an alternative strategy of enzyme catalysis (2007), J. Biol. Chem., 282, 23581-23590.
[Ko 2008] Ko, J.H.; Kim, B.G.; Kim, J.H.; Kim, H.; Lim, C.E.; Lim, J.; Lee, C.; Lim, Y.; Ahn, J. Four glucosyltransferases from rice: cDNA cloning, expression, and characterization (2008), J. Plant Physiol., 165, 435-444.
[Suita 2009] Suita, K.; Kiryu, T.; Sawada, M.; Mitsui, M.; Nakagawa, M.; Kanamaru, K.; Yamagata, H. Cyclic GMP acts as a common regulator for the transcriptional activation of the flavonoid biosynthetic pathway in soybean (2009), Planta, 229, 403-413.
[Livingstone 2011] Livingstone, J.M.; Zolotarov, Y.; Stroemvik, M.V. Transcripts of soybean isoflavone 7-O-glucosyltransferase and hydroxyisoflavanone dehydratase gene homologues are at least as abundant as transcripts of their well known counterparts (2011), Plant Physiol. Biochem., 49, 1071-1075.
[Livingstone 2010] Livingstone, J.; Seguin, P.; Strömvik, M. An in silico study of the genes for the isoflavonoid pathway enzymes in soybean reveals novel expressed homologues (2010), Can. J. Plant Sci., 90, 453-469.
[Koirala 2014] Koirala, N.; Pandey, R.P.; Thang, D.V.; Jung, H.J.; Sohng, J.K. Glycosylation and subsequent malonylation of isoflavonoids in E. coli: strain development, production and insights into future metabolic perspectives (2014), J. Ind. Microbiol. Biotechnol., 41, 1647-1658.
[Funaki 2015] Funaki, A.; Waki, T.; Noguchi, A.; Kawai, Y.; Yamashita, S.; Takahashi, S.; Nakayama, T. Identification of a highly specific isoflavone 7-O-glucosyltransferase in the soybean (Glycine max (L.) Merr.) (2015), Plant Cell Physiol., 56, 1512-1520.
[Li 2014] Li, J.; Li, Z.; Li, C.; Gou, J.; Zhang, Y. Molecular cloning and characterization of an isoflavone 7-O-glucosyltransferase from Pueraria lobata (2014), Plant Cell Rep., 33, 1173-1185.
[Sugiyama 2017] Sugiyama, A.; Yamazaki, Y.; Hamamoto, S.; Takase, H.; Yazaki, K. Synthesis and secretion of isoflavones by field-grown soybean (2017), Plant Cell Physiol., 58, 1594-1600 .